Organism: Escherichia coli
Category: Metabolite Pathway / Metabolic

Summary
The biosynthesis of folic acid begins as a product of purine nucleotides de novo biosynthesis pathway. Purine nucleotides are involved in a reaction with water through a GTP cyclohydrolase 1 protein complex, resulting in a hydrogen ion, formic acid and 7,8-dihydroneopterin 3-triphosphate. The latter compound is dephosphorylated through a dihydroneopterin triphosphate pyrophosphohydrolase resulting in the release of a pyrophosphate, hydrogen ion and 7,8-dihydroneopterin 3-phosphate. The latter product reacts with water spontaneously resulting in the release of a phosphate and a 7,8 -dihydroneopterin. 7,8 -dihydroneopterin reacts with a dihydroneopterin aldolase, releasing a glycoaldehyde and 6-hydroxymethyl-7,9-dihydropterin. Continuing, 6-hydroxymethyl-7,9-dihydropterin is phosphorylated with a ATP-driven 6-hydroxymethyl-7,8-dihydropterin pyrophosphokinase resulting in a (2-amino-4-hydroxy-7,8-dihydropteridin-6-yl)methyl diphosphate. Chorismate is metabolized by reacting with L-glutamine through a 4-amino-4-deoxychorismate synthase resulting in L-glutamic acid and 4-amino-4-deoxychorismate. The latter product is then catalyzed via an aminodeoxychorismate lyase resulting in pyruvic acid, hydrogen ion and p-aminobenzoic acid. (2-amino-4-hydroxy-7,8-dihydropteridin-6-yl)methyl diphosphate and p-aminobenzoic acid react with the help of a dihydropteroate synthase resulting in pyrophosphate and 7,8-dihydropteroic acid. This compound then reacts with L-glutamic acid through an ATP driven bifunctional folylpolyglutamate synthease / dihydrofolate synthease resulting in a 7,8-dihydrofolate monoglutamate. 7,8-dihydrofolate monoglutamate is then reduced via a NADPH mediated dihydrofolate reductase resulting in a tetrahydrofate which will continue and become a metabolite of the folate pathway

Reactions and transport
1. Water + Guanosine triphosphate => Hydrogen Ion + 7,8-dihydroneopterin 3'-triphosphate + Formic acid; enzyme: GTP cyclohydrolase I (folE); EC 3.5.4.16
2. Water + 7,8-dihydroneopterin 3'-triphosphate => Hydrogen Ion + Pyrophosphate + 7,8-dihydroneopterin 3'-phosphate; enzyme: Dihydroneopterin triphosphate pyrophosphatase (nudB); EC 3.6.1.-
3. Water + 7,8-dihydroneopterin 3'-phosphate => 7,8-Dihydroneopterin + Phosphate
4. 7,8-Dihydroneopterin => 6-hydroxymethyl-7,8-dihydropterin + Glycolaldehyde; enzyme: dihydroneopterin aldolase (folB); EC 4.1.2.25
5. 6-hydroxymethyl-7,8-dihydropterin + Adenosine triphosphate => (2-amino-4-hydroxy-7,8-dihydropteridin-6-yl)methyl diphosphate + Hydrogen Ion + Adenosine monophosphate; enzyme: 2-amino-4-hydroxy-6-hydroxymethyldihydropteridine pyrophosphokinase (folK); EC 2.7.6.3
6. L-Glutamine + Chorismate => L-Glutamic acid + 4-amino-4-deoxychorismate; enzyme: 4-amino-4-deoxychorismate synthase (pabA, pabB); EC 2.6.1.85
7. 4-amino-4-deoxychorismate => p-Aminobenzoic acid + Hydrogen Ion + Pyruvic acid; enzyme: Aminodeoxychorismate lyase (pabC); EC 4.1.3.38
8. (2-amino-4-hydroxy-7,8-dihydropteridin-6-yl)methyl diphosphate + p-Aminobenzoic acid => Pyrophosphate + 7,8-Dihydropteroic acid; enzyme: dihydropteroate synthase (folP); EC 2.5.1.15
9. L-Glutamic acid + 7,8-Dihydropteroic acid + Adenosine triphosphate => Adenosine diphosphate + Hydrogen Ion + Phosphate + 7,8-dihydrofolate monoglutamate; enzyme: Bifunctional protein folC (folC); EC 6.3.2.17
10. Hydrogen Ion + NADPH + 7,8-dihydrofolate monoglutamate => Tetrahydrofolic acid + NADP; enzyme: Dihydrofolate reductase folM (folM), Dihydrofolate reductase (folA); EC 1.5.1.3

Linked pathways
Chorismate Biosynthesis (SMP0000836) via Chorismate; Purine Nucleotides De Novo Biosynthesis (SMP0000927) via Guanosine triphosphate; One Carbon Pool by Folate (SMP0001750) via Tetrahydrofolic acid

Proteins
2-amino-4-hydroxy-6-hydroxymethyldihydropteridine pyrophosphokinase (folK, P26281); Bifunctional protein folC (folC, P08192); Aminodeoxychorismate lyase (pabC, P28305); Para-aminobenzoate synthase glutamine amidotransferase component II (pabA, P00903); GTP cyclohydrolase 1 (folE, P0A6T5); Dihydroneopterin triphosphate pyrophosphatase (nudB, P0AFC0); Dihydrofolate reductase folM (folM, P0AFS3); Para-aminobenzoate synthase component 1 (pabB, P05041); Dihydrofolate reductase (folA, P0ABQ4); Dihydroneopterin aldolase (folB, P0AC16); Dihydropteroate synthase (folP, P0AC13)

Metabolites
(2-amino-4-hydroxy-7,8-dihydropteridin-6-yl)methyl diphosphate; 4-amino-4-deoxychorismate; 6-hydroxymethyl-7,8-dihydropterin; 7,8-Dihydroneopterin; 7,8-Dihydropteroic acid; 7,8-dihydrofolate monoglutamate; 7,8-dihydroneopterin 3'-phosphate; 7,8-dihydroneopterin 3'-triphosphate; Adenosine diphosphate; Adenosine monophosphate; Adenosine triphosphate; Chorismate; Formic acid; Glycolaldehyde; Guanosine triphosphate; Hydrogen Ion; L-Glutamic acid; L-Glutamine; NADP; NADPH; Phosphate; Pyrophosphate; Pyruvic acid; Tetrahydrofolic acid; Water; p-Aminobenzoic acid

References
PMID 1916088, PMID 9190084, PMID 11744531, PMID 11960743, PMID 13906633, PMID 12039964, PMID 12644692, PMID 11001804, PMID 2736319, PMID 3067148, PMID 11752472, PMID 405403, PMID 1665332, PMID 8304099, PMID 9278503, PMID 1657895, PMID 1885548, PMID 9097040, PMID 8389741, PMID 16738553

Pathway: Folate Biosynthesis (SMP0000925, PW000908)